A human disease entry

Genes:
  GGT1 (gamma-glutamyltransferase 1)

The disease described above: Glutathionuria
KEGG disease H02750
Category: Inherited metabolic disorder

Glutathionuria is a rare disease caused by mutations in GGT1. Most patients presented involvement of the central nervous system in the form of moderate mental retardation, behavioral disturbance, and seizures. GGT1 encodes gamma-glutamyltransferase, the enzyme that cleaves the gamma-glutamyl bond of glutathione to produce cysteinylglycine and glutamate.

Classification:
  Human diseases in ICD-11 classification > 05 Endocrine, nutritional or metabolic diseases > Metabolic disorders > Inborn errors of metabolism > 5C50  Inborn errors of amino acid or other organic acid metabolism

Cross-references:
  ICD-11: 5C50.Y
  OMIM: 231950

References:
  Darin N et al. gamma-glutamyl transpeptidase deficiency caused by a large homozygous intragenic deletion in GGT1. Eur J Hum Genet 26:808-817 (2018) doi:10.1038/s41431-018-0122-6
